# Tnfaip1 (tumor necrosis factor, alpha-induced protein 1 (endothelial))

Organism: Mus musculus
Source: PhosphoSitePlus regulatory sites

Modified sites with a known effect (1):
- S280 phosphorylation: SRSQASPsEDEDTFE | function: intracellular localization | PMID 33159672

Protein type: DNA replication; Ubiquitin conjugating system
UniProt: O70479
